Relations of Homo sapiens MARCHF5 in Comparative Toxicogenomics Database, through Pathway Commons
This database curates links between chemicals and genes. Its gene-to-gene pairs are inferred by rule, often only because both genes are linked to the same chemical, so the cited papers may not show a direct effect.

MARCHF5 has its expression controlled by INS [PMID 28628672].
MARCHF5 has its state changed by AQP7 [PMID 11972053, 32406909]; AQP9 [PMID 11972053, 19341753, 32406909]; AS3MT [PMID 28537708, 32406909]; CTSL [PMID 23968587, 32406909]; GSTO1 [PMID 16930657, 32406909]; PNP [PMID 12928150, 19248796, 32406909]; SLCO1B1 [PMID 16479312, 32406909].
MARCHF5 is affected by 3-isobutyl-1-methyl-7H-xanthine [PMID 28628672]; Lactic Acid [PMID 30851411]; Resveratrol [PMID 23557933]; arsenite(3-) [PMID 32406909]; atrazine [PMID 22378314]; bisphenol A [PMID 29275510]; bisphenol F [PMID 28628672, 34186270]; carbamazepine [PMID 25979313]; cobalt dichloride [PMID 19376846]; copper(II) sulfate [PMID 19549813]; cyclosporin A [PMID 25562108]; dexamethasone [PMID 28628672]; indometacin [PMID 28628672]; ivermectin [PMID 32959892]; methyl methanesulfonate [PMID 23649840]; methylparaben [PMID 31745603]; paracetamol [PMID 29067470]; valproic acid [PMID 25979313, 28001369].
MARCHF5 is in a complex with G3BP1.